Glycerophospholipid metabolism in Yersinia pseudotuberculosis serotype O:3 (strain YPIII)

Class: Membrane lipid metabolism

Member: Glycerol-3-phosphate dehydrogenase [NAD(P)+], gene gpsA (YPK_4137), UniProt B1JQV5, EC 1.1.1.94
  dihydroxyacetone phosphate + NADH + H(+) => sn-glycerol 3-phosphate + NAD(+) [RHEA:11092]
  dihydroxyacetone phosphate + NADPH + H(+) => sn-glycerol 3-phosphate + NADP(+) [RHEA:11096]
  Location: Cytoplasm
  Function: Catalyzes the reduction of the glycolytic intermediate dihydroxyacetone phosphate (DHAP) to sn-glycerol 3-phosphate (G3P), the key precursor for phospholipid synthesis.
  Evidence for the pathway: by sequence model
